RALYL: innate immunity interactions
Curated in InnateDB. Organism: Homo sapiens.

BYSL interacts with RALYL (physical association). two hybrid, PMID 25416956
RALYL interacts with POLR2F (transcriptional regulation; RALYL dna). chromatin immunoprecipitation assay, lymphocyte, Burkitt lymphoma cell line, PMID 23994473